2-benzylidene-4-phenyl-1,3-diselenole
Rattus norvegicus, Comparative Toxicogenomics Database, MeSH C553968

Interactions in context:
- 2-benzylidene-4-phenyl-1,3-diselenole inhibits the reaction [Cisplatin results in decreased activity of ALAD protein] (PMID 23229315)
- 2-benzylidene-4-phenyl-1,3-diselenole inhibits the reaction [Cisplatin results in decreased activity of CAT protein] (PMID 23229315)

Effects on cell and tissue processes:
- 2-benzylidene-4-phenyl-1,3-diselenole inhibits the reaction [Cisplatin affects creatinine metabolic process], in Plasma (PMID 23229315)
- 2-benzylidene-4-phenyl-1,3-diselenole inhibits the reaction [Cisplatin results in decreased glutathione biosynthetic process], in Kidney (PMID 23229315)
- 2-benzylidene-4-phenyl-1,3-diselenole inhibits the reaction [Cisplatin results in decreased glutathione peroxidase activity], in Kidney (PMID 23229315)
- 2-benzylidene-4-phenyl-1,3-diselenole inhibits the reaction [Cisplatin results in decreased glutathione transferase activity], in Kidney (PMID 23229315)
- 2-benzylidene-4-phenyl-1,3-diselenole inhibits the reaction [Cisplatin results in decreased L-ascorbic acid biosynthetic process], in Kidney (PMID 23229315)
- 2-benzylidene-4-phenyl-1,3-diselenole inhibits the reaction [Cisplatin affects urea metabolic process], in Plasma (PMID 23229315)
